# PdxR2 regulon

Organism: Rhodococcus sp. RHA1
Source: RegPrecise 3
Regulator type: Transcription factor
Size: 1 genes in 1 operons
Method: comparative genomics reconstruction; positions are relative to the first gene's start codon

Regulated operons:
Operon pdxO
  Site: ACTGGTCTGT-(13)-TGTGGATCTG-(4)-ATGATCCACA at -66 (score 10.7)
  pdxO (RHA1_ro01234): Pyridoxamine 5'-phosphate oxidase-related, FMN-binding

Biological process: Pyridoxine/pyridoxal homeostasis
Effector: Pyridoxal-5-phosphate
Regulator family: GntR/MocR
Regulator locus tag: RHA1_ro01235
Regulog: PdxR2 - Nocardiaceae
